The plausible molecular mechanism proposed for the induction of apoptosis by TTHL in MCF-7 breast cancer cells
The natural triterpene 3β,6β,16β-trihydroxy-lup-20(29)-ene obtained from the flowers of Combretum leprosum induces apoptosis in MCF-7 breast cancer cells. Cassiana Macagnan Viau, et al. BMC Complement Altern Med. 2014;14:280. PMC4129108, F7

Schematic representation of the plausible molecular mechanism proposed for the induction of apoptosis by TTHL in MCF-7 breast cancer cells. ROS overproduction and DNA intercalaiton lead to DNA damage and mitochondrial dysfunction, resulting in the release of mitochondrial pro-death proteins. There is an incresead in the number of cells within the sub-G1 phase with a maximum at IC80. The intrinsic apoptosis pathway is initiated by lose of mitochondrial potential, which leads to release of cytochrome c. Cytochrome c binds to APAF-1 and procaspase 9, resulting in activation of initiator caspase 9 and downstream executor caspases.

Candidate Homo sapiens genes, from OCR of the figure and alias matching: CASP10, CASP1, CASP2, CASP6, CASP4, CASP3, CASP12, CASP9, CASP14, CASP8, CASP5, CASP7
